butyryl-CoA(4-) (Homo sapiens): relations recorded in Recon X
These relations were computed from reaction records, so a cited paper may support only one of the underlying steps.

butyryl-CoA(4-) is produced from 3-oxohexanoyl-CoA [PMID 1121274, 1550553, 1679347, 1735445, 1979337, 2048733 and 4 more]; FAD [PMID 20195903, 20490924]; O-butanoylcarnitine [PMID 2005, 4475632, 5810070, 11356164, 12133002, 18175080 and 1 more]; butyrate [PMID 3297476, 7907320, 11470804, 11772874, 17278971, 18192838]; coenzyme A(4-) [PMID 2005, 1121274, 1550553, 1679347, 1735445, 1979337 and 16 more]; trans-hex-2-enoyl-CoA [PMID 20064629, 20195903, 20490924].
butyryl-CoA(4-) is used to produce O-butanoylcarnitine [PMID 2005, 4475632, 5810070, 11356164, 12133002, 18175080 and 1 more]; acetyl-CoA(4-) [PMID 20195903, 20490924]; coenzyme A(4-) [PMID 2005, 4475632, 5810070, 11356164, 12133002, 18175080 and 1 more]; crotonoyl-CoA(4-) [PMID 1774065, 2565344, 3597357, 6240978, 7876265, 13295225 and 1 more]; ubiquinol-10 [PMID 1774065, 3597357, 6240978, 7876265, 17603022].
butyryl-CoA(4-) reacts with (R)-carnitine [PMID 2005, 4475632, 5810070, 11356164, 12133002, 18175080 and 1 more]; FAD [PMID 2565344, 20195903, 20490924]; coenzyme A(4-) [PMID 20195903, 20490924]; coenzyme Q10 [PMID 1774065, 3597357, 6240978, 7876265, 17603022].